cholesterol-3-beta,5-alpha, 6-beta-triol
Homo sapiens, Comparative Toxicogenomics Database, MeSH C543846

Cholesterol-3-beta,5-alpha, 6-beta-triol results in increased phosphorylation of protein:
- NOS3 (PMID 19616084)

Cholesterol-3-beta,5-alpha, 6-beta-triol results in increased expression of mRNA:
- PTGS2 (PMID 19616084)

Cholesterol-3-beta,5-alpha, 6-beta-triol results in increased expression of protein:
- PTGS2 (PMID 19616084)

Interactions in context:
- 2-(4-morpholinyl)-8-phenyl-4H-1-benzopyran-4-one inhibits the reaction [cholesterol-3-beta,5-alpha, 6-beta-triol results in increased phosphorylation of NOS3 protein] (PMID 19616084)
- 2-(4-morpholinyl)-8-phenyl-4H-1-benzopyran-4-one inhibits the reaction [cholesterol-3-beta,5-alpha, 6-beta-triol results in increased expression of PTGS2 mRNA] (PMID 19616084)
- 2-(4-morpholinyl)-8-phenyl-4H-1-benzopyran-4-one inhibits the reaction [cholesterol-3-beta,5-alpha, 6-beta-triol results in increased expression of PTGS2 protein] (PMID 19616084)
- 3-(4-methylphenylsulfonyl)-2-propenenitrile inhibits the reaction [cholesterol-3-beta,5-alpha, 6-beta-triol results in increased expression of PTGS2 mRNA] (PMID 19616084)
- 3-(4-methylphenylsulfonyl)-2-propenenitrile inhibits the reaction [cholesterol-3-beta,5-alpha, 6-beta-triol results in increased expression of PTGS2 protein] (PMID 19616084)
- 4-(4-fluorophenyl)-2-(4-hydroxyphenyl)-5-(4-pyridyl)imidazole inhibits the reaction [cholesterol-3-beta,5-alpha, 6-beta-triol results in increased expression of PTGS2 mRNA] (PMID 19616084)
- 4-(4-fluorophenyl)-2-(4-hydroxyphenyl)-5-(4-pyridyl)imidazole inhibits the reaction [cholesterol-3-beta,5-alpha, 6-beta-triol results in increased expression of PTGS2 protein] (PMID 19616084)
- [SC 791 results in decreased activity of PTGS2 protein] inhibits the reaction [cholesterol-3-beta,5-alpha, 6-beta-triol results in increased abundance of Dinoprostone] (PMID 19616084)
